RAD52 Hsap MF
Organism: Homo sapiens
Type: Gene Ontology causal activity model

Activities:
1. DNA/DNA annealing activity, enabled by RAD52 [PMID 12370410]
2. DNA strand exchange activity, enabled by RAD52 [PMID 15205482, PMID 19506022]

Gene products: RAD52